Data on one enzyme class from the literature (BRENDA) (part 2 of 4)
Reaction: NH3 + a reduced acceptor + O2 = NH2OH + an acceptor + H2O

Enzyme: EC 1.14.99.39: ammonia monooxygenase.
Protein:
- A5H9Z0, A5H9Z1, A5H9Z2, A5H9Z3, A5H9Z4, A5H9Z5, A5H9Z7, A5HA00, A5HA01, A5HA02, A5HA03, A5HA04, A5HA05, A5HA06, A5HA07, A5HA09, A5HA11, A5HA13, A5HA14, A5HA15, A5HA16, A5HA18, A5HA19, A5HA20, A5HA21, A5HA22, A5HA23, A5HA24, A5HA25, A5HA26, A5HA28, A5HA30, A5HA31, A5HA32, A5HA37, A5HA39, A5HA41, A5HA42, A5HA44, A5HA45, A5HA46, A5HA47, A5HA48, A5HA49, A5HA50, A5HA51, A5HA52, A5HA54, A5HA56, A5HA57, A5HA58, A5HA59, A5HA60, A5HA61, A5HA62, A5HA63, A5HA64, A5HA66, A5HA67, A5HA68, A5HA69, A5HA72, A5HA74, A5HA76, A5HA77, A5HA79, A5HA82, A5HA83, A5HA86, A5HA88, A5HA89, A5HA92, A5HA94, A5HA95, A5HA97, A5HA98, A5HAA0, A5HAA1, A5HAA4, A5HAA5, A5HAA6, A5HAA7, A5HAA9, A5HAB0, A5HAB1, A5HAB3, A5HAB4, A5HAB6, A5HAB7, A5HAB8, A5HAB9, A5HAC0, A5HAC8, A5HAC9, A5HAD1, A5HAD9, A5HAE2, A5HAE3, A5HAE5, A5HAE6, A5HAE7, A5HAE8, A5HAF0, A5HAF1, A5HAF2, A5HAF3, A5HAF6, A5HAF7, A5HAF8, A5HAG1, A5HAG2, A5HAG3, A5HAG4, A5HAG8, A5HAH1, A5HAH4, A5HAH5, A5HAH7, A5HAH9, A5HAI2, A5HAI3, A5HAI4, A5HAI7, A5HAI8, A5HAI9, A5HAJ2, A5HAJ3, A5HAJ5 (A5H9Z0: fragment; multiple DNA samples drawn from nine coral species and four different reef locations are PCR screened for archaeal and bacterial amoA genes, and archaeal amoA gene sequences are obtained from five different species of coral collected in Bocas del Toro, Panama. The 210 coral-associated archaeal amoA sequences recovered in the study are broadly distributed phylogenetically, with most only distantly related to previously reported sequences from coastal/estuarine sediments and oceanic water columns; A5H9Z1: fragment; multiple DNA samples drawn from nine coral species and four different reef locations are PCR screened for archaeal and bacterial amoA genes, and archaeal amoA gene sequences are obtained from five different species of coral collected in Bocas del Toro, Panama. The 210 coral-associated archaeal amoA sequences recovered in the study are broadly distributed phylogenetically, with most only distantly related to previously reported sequences from coastal/estuarine sediments and oceanic water columns; A5H9Z2: fragment; multiple DNA samples drawn from nine coral species and four different reef locations are PCR screened for archaeal and bacterial amoA genes, and archaeal amoA gene sequences are obtained from five different species of coral collected in Bocas del Toro, Panama. The 210 coral-associated archaeal amoA sequences recovered in the study are broadly distributed phylogenetically, with most only distantly related to previously reported sequences from coastal/estuarine sediments and oceanic water columns; A5H9Z3: fragment; multiple DNA samples drawn from nine coral species and four different reef locations are PCR screened for archaeal and bacterial amoA genes, and archaeal amoA gene sequences are obtained from five different species of coral collected in Bocas del Toro, Panama. The 210 coral-associated archaeal amoA sequences recovered in the study are broadly distributed phylogenetically, with most only distantly related to previously reported sequences from coastal/estuarine sediments and oceanic water columns; A5H9Z4: fragment; multiple DNA samples drawn from nine coral species and four different reef locations are PCR screened for archaeal and bacterial amoA genes, and archaeal amoA gene sequences are obtained from five different species of coral collected in Bocas del Toro, Panama. The 210 coral-associated archaeal amoA sequences recovered in the study are broadly distributed phylogenetically, with most only distantly related to previously reported sequences from coastal/estuarine sediments and oceanic water columns; A5H9Z5: fragment; multiple DNA samples drawn from nine coral species and four different reef locations are PCR screened for archaeal and bacterial amoA genes, and archaeal amoA gene sequences are obtained from five different species of coral collected in Bocas del Toro, Panama. The 210 coral-associated archaeal amoA sequences recovered in the study are broadly distributed phylogenetically, with most only distantly related to previously reported sequences from coastal/estuarine sediments and oceanic water columns; A5H9Z7: fragment; multiple DNA samples drawn from nine coral species and four different reef locations are PCR screened for archaeal and bacterial amoA genes, and archaeal amoA gene sequences are obtained from five different species of coral collected in Bocas del Toro, Panama. The 210 coral-associated archaeal amoA sequences recovered in the study are broadly distributed phylogenetically, with most only distantly related to previously reported sequences from coastal/estuarine sediments and oceanic water columns; A5HA00: fragment; multiple DNA samples drawn from nine coral species and four different reef locations are PCR screened for archaeal and bacterial amoA genes, and archaeal amoA gene sequences are obtained from five different species of coral collected in Bocas del Toro, Panama. The 210 coral-associated archaeal amoA sequences recovered in the study are broadly distributed phylogenetically, with most only distantly related to previously reported sequences from coastal/estuarine sediments and oceanic water columns; A5HA01: fragment; multiple DNA samples drawn from nine coral species and four different reef locations are PCR screened for archaeal and bacterial amoA genes, and archaeal amoA gene sequences are obtained from five different species of coral collected in Bocas del Toro, Panama. The 210 coral-associated archaeal amoA sequences recovered in the study are broadly distributed phylogenetically, with most only distantly related to previously reported sequences from coastal/estuarine sediments and oceanic water columns; A5HA02: fragment; multiple DNA samples drawn from nine coral species and four different reef locations are PCR screened for archaeal and bacterial amoA genes, and archaeal amoA gene sequences are obtained from five different species of coral collected in Bocas del Toro, Panama. The 210 coral-associated archaeal amoA sequences recovered in the study are broadly distributed phylogenetically, with most only distantly related to previously reported sequences from coastal/estuarine sediments and oceanic water columns; A5HA03: fragment; multiple DNA samples drawn from nine coral species and four different reef locations are PCR screened for archaeal and bacterial amoA genes, and archaeal amoA gene sequences are obtained from five different species of coral collected in Bocas del Toro, Panama. The 210 coral-associated archaeal amoA sequences recovered in the study are broadly distributed phylogenetically, with most only distantly related to previously reported sequences from coastal/estuarine sediments and oceanic water columns; A5HA04: fragment; multiple DNA samples drawn from nine coral species and four different reef locations are PCR screened for archaeal and bacterial amoA genes, and archaeal amoA gene sequences are obtained from five different species of coral collected in Bocas del Toro, Panama. The 210 coral-associated archaeal amoA sequences recovered in the study are broadly distributed phylogenetically, with most only distantly related to previously reported sequences from coastal/estuarine sediments and oceanic water columns; A5HA05: fragment; multiple DNA samples drawn from nine coral species and four different reef locations are PCR screened for archaeal and bacterial amoA genes, and archaeal amoA gene sequences are obtained from five different species of coral collected in Bocas del Toro, Panama. The 210 coral-associated archaeal amoA sequences recovered in the study are broadly distributed phylogenetically, with most only distantly related to previously reported sequences from coastal/estuarine sediments and oceanic water columns; A5HA06: fragment; multiple DNA samples drawn from nine coral species and four different reef locations are PCR screened for archaeal and bacterial amoA genes, and archaeal amoA gene sequences are obtained from five different species of coral collected in Bocas del Toro, Panama. The 210 coral-associated archaeal amoA sequences recovered in the study are broadly distributed phylogenetically, with most only distantly related to previously reported sequences from coastal/estuarine sediments and oceanic water columns; A5HA07: fragment; multiple DNA samples drawn from nine coral species and four different reef locations are PCR screened for archaeal and bacterial amoA genes, and archaeal amoA gene sequences are obtained from five different species of coral collected in Bocas del Toro, Panama. The 210 coral-associated archaeal amoA sequences recovered in the study are broadly distributed phylogenetically, with most only distantly related to previously reported sequences from coastal/estuarine sediments and oceanic water columns; A5HA09: fragment; multiple DNA samples drawn from nine coral species and four different reef locations are PCR screened for archaeal and bacterial amoA genes, and archaeal amoA gene sequences are obtained from five different species of coral collected in Bocas del Toro, Panama. The 210 coral-associated archaeal amoA sequences recovered in the study are broadly distributed phylogenetically, with most only distantly related to previously reported sequences from coastal/estuarine sediments and oceanic water columns; A5HA11: fragment; multiple DNA samples drawn from nine coral species and four different reef locations are PCR screened for archaeal and bacterial amoA genes, and archaeal amoA gene sequences are obtained from five different species of coral collected in Bocas del Toro, Panama. The 210 coral-associated archaeal amoA sequences recovered in the study are broadly distributed phylogenetically, with most only distantly related to previously reported sequences from coastal/estuarine sediments and oceanic water columns; A5HA13: fragment; multiple DNA samples drawn from nine coral species and four different reef locations are PCR screened for archaeal and bacterial amoA genes, and archaeal amoA gene sequences are obtained from five different species of coral collected in Bocas del Toro, Panama. The 210 coral-associated archaeal amoA sequences recovered in the study are broadly distributed phylogenetically, with most only distantly related to previously reported sequences from coastal/estuarine sediments and oceanic water columns; A5HA14: fragment; multiple DNA samples drawn from nine coral species and four different reef locations are PCR screened for archaeal and bacterial amoA genes, and archaeal amoA gene sequences are obtained from five different species of coral collected in Bocas del Toro, Panama. The 210 coral-associated archaeal amoA sequences recovered in the study are broadly distributed phylogenetically, with most only distantly related to previously reported sequences from coastal/estuarine sediments and oceanic water columns; A5HA15: fragment; multiple DNA samples drawn from nine coral species and four different reef locations are PCR screened for archaeal and bacterial amoA genes, and archaeal amoA gene sequences are obtained from five different species of coral collected in Bocas del Toro, Panama. The 210 coral-associated archaeal amoA sequences recovered in the study are broadly distributed phylogenetically, with most only distantly related to previously reported sequences from coastal/estuarine sediments and oceanic water columns; A5HA16: fragment; multiple DNA samples drawn from nine coral species and four different reef locations are PCR screened for archaeal and bacterial amoA genes, and archaeal amoA gene sequences are obtained from five different species of coral collected in Bocas del Toro, Panama. The 210 coral-associated archaeal amoA sequences recovered in the study are broadly distributed phylogenetically, with most only distantly related to previously reported sequences from coastal/estuarine sediments and oceanic water columns; A5HA18: fragment; multiple DNA samples drawn from nine coral species and four different reef locations are PCR screened for archaeal and bacterial amoA genes, and archaeal amoA gene sequences are obtained from five different species of coral collected in Bocas del Toro, Panama. The 210 coral-associated archaeal amoA sequences recovered in the study are broadly distributed phylogenetically, with most only distantly related to previously reported sequences from coastal/estuarine sediments and oceanic water columns; A5HA19: fragment; multiple DNA samples drawn from nine coral species and four different reef locations are PCR screened for archaeal and bacterial amoA genes, and archaeal amoA gene sequences are obtained from five different species of coral collected in Bocas del Toro, Panama. The 210 coral-associated archaeal amoA sequences recovered in the study are broadly distributed phylogenetically, with most only distantly related to previously reported sequences from coastal/estuarine sediments and oceanic water columns; A5HA20: fragment; multiple DNA samples drawn from nine coral species and four different reef locations are PCR screened for archaeal and bacterial amoA genes, and archaeal amoA gene sequences are obtained from five different species of coral collected in Bocas del Toro, Panama. The 210 coral-associated archaeal amoA sequences recovered in the study are broadly distributed phylogenetically, with most only distantly related to previously reported sequences from coastal/estuarine sediments and oceanic water columns; A5HA21: fragment; multiple DNA samples drawn from nine coral species and four different reef locations are PCR screened for archaeal and bacterial amoA genes, and archaeal amoA gene sequences are obtained from five different species of coral collected in Bocas del Toro, Panama. The 210 coral-associated archaeal amoA sequences recovered in the study are broadly distributed phylogenetically, with most only distantly related to previously reported sequences from coastal/estuarine sediments and oceanic water columns; A5HA22: fragment; multiple DNA samples drawn from nine coral species and four different reef locations are PCR screened for archaeal and bacterial amoA genes, and archaeal amoA gene sequences are obtained from five different species of coral collected in Bocas del Toro, Panama. The 210 coral-associated archaeal amoA sequences recovered in the study are broadly distributed phylogenetically, with most only distantly related to previously reported sequences from coastal/estuarine sediments and oceanic water columns; A5HA23: fragment; multiple DNA samples drawn from nine coral species and four different reef locations are PCR screened for archaeal and bacterial amoA genes, and archaeal amoA gene sequences are obtained from five different species of coral collected in Bocas del Toro, Panama. The 210 coral-associated archaeal amoA sequences recovered in the study are broadly distributed phylogenetically, with most only distantly related to previously reported sequences from coastal/estuarine sediments and oceanic water columns; A5HA24: fragment; multiple DNA samples drawn from nine coral species and four different reef locations are PCR screened for archaeal and bacterial amoA genes, and archaeal amoA gene sequences are obtained from five different species of coral collected in Bocas del Toro, Panama. The 210 coral-associated archaeal amoA sequences recovered in the study are broadly distributed phylogenetically, with most only distantly related to previously reported sequences from coastal/estuarine sediments and oceanic water columns; A5HA25: fragment; multiple DNA samples drawn from nine coral species and four different reef locations are PCR screened for archaeal and bacterial amoA genes, and archaeal amoA gene sequences are obtained from five different species of coral collected in Bocas del Toro, Panama. The 210 coral-associated archaeal amoA sequences recovered in the study are broadly distributed phylogenetically, with most only distantly related to previously reported sequences from coastal/estuarine sediments and oceanic water columns; A5HA26: fragment; multiple DNA samples drawn from nine coral species and four different reef locations are PCR screened for archaeal and bacterial amoA genes, and archaeal amoA gene sequences are obtained from five different species of coral collected in Bocas del Toro, Panama. The 210 coral-associated archaeal amoA sequences recovered in the study are broadly distributed phylogenetically, with most only distantly related to previously reported sequences from coastal/estuarine sediments and oceanic water columns; A5HA28: fragment; multiple DNA samples drawn from nine coral species and four different reef locations are PCR screened for archaeal and bacterial amoA genes, and archaeal amoA gene sequences are obtained from five different species of coral collected in Bocas del Toro, Panama. The 210 coral-associated archaeal amoA sequences recovered in the study are broadly distributed phylogenetically, with most only distantly related to previously reported sequences from coastal/estuarine sediments and oceanic water columns; A5HA30: fragment; multiple DNA samples drawn from nine coral species and four different reef locations are PCR screened for archaeal and bacterial amoA genes, and archaeal amoA gene sequences are obtained from five different species of coral collected in Bocas del Toro, Panama. The 210 coral-associated archaeal amoA sequences recovered in the study are broadly distributed phylogenetically, with most only distantly related to previously reported sequences from coastal/estuarine sediments and oceanic water columns; A5HA31: fragment; multiple DNA samples drawn from nine coral species and four different reef locations are PCR screened for archaeal and bacterial amoA genes, and archaeal amoA gene sequences are obtained from five different species of coral collected in Bocas del Toro, Panama. The 210 coral-associated archaeal amoA sequences recovered in the study are broadly distributed phylogenetically, with most only distantly related to previously reported sequences from coastal/estuarine sediments and oceanic water columns; A5HA32: fragment; multiple DNA samples drawn from nine coral species and four different reef locations are PCR screened for archaeal and bacterial amoA genes, and archaeal amoA gene sequences are obtained from five different species of coral collected in Bocas del Toro, Panama. The 210 coral-associated archaeal amoA sequences recovered in the study are broadly distributed phylogenetically, with most only distantly related to previously reported sequences from coastal/estuarine sediments and oceanic water columns; A5HA37: fragment; multiple DNA samples drawn from nine coral species and four different reef locations are PCR screened for archaeal and bacterial amoA genes, and archaeal amoA gene sequences are obtained from five different species of coral collected in Bocas del Toro, Panama. The 210 coral-associated archaeal amoA sequences recovered in the study are broadly distributed phylogenetically, with most only distantly related to previously reported sequences from coastal/estuarine sediments and oceanic water columns; A5HA39: fragment; multiple DNA samples drawn from nine coral species and four different reef locations are PCR screened for archaeal and bacterial amoA genes, and archaeal amoA gene sequences are obtained from five different species of coral collected in Bocas del Toro, Panama. The 210 coral-associated archaeal amoA sequences recovered in the study are broadly distributed phylogenetically, with most only distantly related to previously reported sequences from coastal/estuarine sediments and oceanic water columns; A5HA41: fragment; multiple DNA samples drawn from nine coral species and four different reef locations are PCR screened for archaeal and bacterial amoA genes, and archaeal amoA gene sequences are obtained from five different species of coral collected in Bocas del Toro, Panama. The 210 coral-associated archaeal amoA sequences recovered in the study are broadly distributed phylogenetically, with most only distantly related to previously reported sequences from coastal/estuarine sediments and oceanic water columns; A5HA42: fragment; multiple DNA samples drawn from nine coral species and four different reef locations are PCR screened for archaeal and bacterial amoA genes, and archaeal amoA gene sequences are obtained from five different species of coral collected in Bocas del Toro, Panama. The 210 coral-associated archaeal amoA sequences recovered in the study are broadly distributed phylogenetically, with most only distantly related to previously reported sequences from coastal/estuarine sediments and oceanic water columns; A5HA44: fragment; multiple DNA samples drawn from nine coral species and four different reef locations are PCR screened for archaeal and bacterial amoA genes, and archaeal amoA gene sequences are obtained from five different species of coral collected in Bocas del Toro, Panama. The 210 coral-associated archaeal amoA sequences recovered in the study are broadly distributed phylogenetically, with most only distantly related to previously reported sequences from coastal/estuarine sediments and oceanic water columns; A5HA45: fragment; multiple DNA samples drawn from nine coral species and four different reef locations are PCR screened for archaeal and bacterial amoA genes, and archaeal amoA gene sequences are obtained from five different species of coral collected in Bocas del Toro, Panama. The 210 coral-associated archaeal amoA sequences recovered in the study are broadly distributed phylogenetically, with most only distantly related to previously reported sequences from coastal/estuarine sediments and oceanic water columns; A5HA46: fragment; multiple DNA samples drawn from nine coral species and four different reef locations are PCR screened for archaeal and bacterial amoA genes, and archaeal amoA gene sequences are obtained from five different species of coral collected in Bocas del Toro, Panama. The 210 coral-associated archaeal amoA sequences recovered in the study are broadly distributed phylogenetically, with most only distantly related to previously reported sequences from coastal/estuarine sediments and oceanic water columns; A5HA47: fragment; multiple DNA samples drawn from nine coral species and four different reef locations are PCR screened for archaeal and bacterial amoA genes, and archaeal amoA gene sequences are obtained from five different species of coral collected in Bocas del Toro, Panama. The 210 coral-associated archaeal amoA sequences recovered in the study are broadly distributed phylogenetically, with most only distantly related to previously reported sequences from coastal/estuarine sediments and oceanic water columns; A5HA48: fragment; multiple DNA samples drawn from nine coral species and four different reef locations are PCR screened for archaeal and bacterial amoA genes, and archaeal amoA gene sequences are obtained from five different species of coral collected in Bocas del Toro, Panama. The 210 coral-associated archaeal amoA sequences recovered in the study are broadly distributed phylogenetically, with most only distantly related to previously reported sequences from coastal/estuarine sediments and oceanic water columns; A5HA49: fragment; multiple DNA samples drawn from nine coral species and four different reef locations are PCR screened for archaeal and bacterial amoA genes, and archaeal amoA gene sequences are obtained from five different species of coral collected in Bocas del Toro, Panama. The 210 coral-associated archaeal amoA sequences recovered in the study are broadly distributed phylogenetically, with most only distantly related to previously reported sequences from coastal/estuarine sediments and oceanic water columns; A5HA50: fragment; multiple DNA samples drawn from nine coral species and four different reef locations are PCR screened for archaeal and bacterial amoA genes, and archaeal amoA gene sequences are obtained from five different species of coral collected in Bocas del Toro, Panama. The 210 coral-associated archaeal amoA sequences recovered in the study are broadly distributed phylogenetically, with most only distantly related to previously reported sequences from coastal/estuarine sediments and oceanic water columns; A5HA51: fragment; multiple DNA samples drawn from nine coral species and four different reef locations are PCR screened for archaeal and bacterial amoA genes, and archaeal amoA gene sequences are obtained from five different species of coral collected in Bocas del Toro, Panama. The 210 coral-associated archaeal amoA sequences recovered in the study are broadly distributed phylogenetically, with most only distantly related to previously reported sequences from coastal/estuarine sediments and oceanic water columns; A5HA52: fragment; multiple DNA samples drawn from nine coral species and four different reef locations are PCR screened for archaeal and bacterial amoA genes, and archaeal amoA gene sequences are obtained from five different species of coral collected in Bocas del Toro, Panama. The 210 coral-associated archaeal amoA sequences recovered in the study are broadly distributed phylogenetically, with most only distantly related to previously reported sequences from coastal/estuarine sediments and oceanic water columns; A5HA54: fragment; multiple DNA samples drawn from nine coral species and four different reef locations are PCR screened for archaeal and bacterial amoA genes, and archaeal amoA gene sequences are obtained from five different species of coral collected in Bocas del Toro, Panama. The 210 coral-associated archaeal amoA sequences recovered in the study are broadly distributed phylogenetically, with most only distantly related to previously reported sequences from coastal/estuarine sediments and oceanic water columns; A5HA56: fragment; multiple DNA samples drawn from nine coral species and four different reef locations are PCR screened for archaeal and bacterial amoA genes, and archaeal amoA gene sequences are obtained from five different species of coral collected in Bocas del Toro, Panama. The 210 coral-associated archaeal amoA sequences recovered in the study are broadly distributed phylogenetically, with most only distantly related to previously reported sequences from coastal/estuarine sediments and oceanic water columns; A5HA57: fragment; multiple DNA samples drawn from nine coral species and four different reef locations are PCR screened for archaeal and bacterial amoA genes, and archaeal amoA gene sequences are obtained from five different species of coral collected in Bocas del Toro, Panama. The 210 coral-associated archaeal amoA sequences recovered in the study are broadly distributed phylogenetically, with most only distantly related to previously reported sequences from coastal/estuarine sediments and oceanic water columns; A5HA58: fragment; multiple DNA samples drawn from nine coral species and four different reef locations are PCR screened for archaeal and bacterial amoA genes, and archaeal amoA gene sequences are obtained from five different species of coral collected in Bocas del Toro, Panama. The 210 coral-associated archaeal amoA sequences recovered in the study are broadly distributed phylogenetically, with most only distantly related to previously reported sequences from coastal/estuarine sediments and oceanic water columns; A5HA59: fragment; multiple DNA samples drawn from nine coral species and four different reef locations are PCR screened for archaeal and bacterial amoA genes, and archaeal amoA gene sequences are obtained from five different species of coral collected in Bocas del Toro, Panama. The 210 coral-associated archaeal amoA sequences recovered in the study are broadly distributed phylogenetically, with most only distantly related to previously reported sequences from coastal/estuarine sediments and oceanic water columns; A5HA60: fragment; multiple DNA samples drawn from nine coral species and four different reef locations are PCR screened for archaeal and bacterial amoA genes, and archaeal amoA gene sequences are obtained from five different species of coral collected in Bocas del Toro, Panama. The 210 coral-associated archaeal amoA sequences recovered in the study are broadly distributed phylogenetically, with most only distantly related to previously reported sequences from coastal/estuarine sediments and oceanic water columns; A5HA61: fragment; multiple DNA samples drawn from nine coral species and four different reef locations are PCR screened for archaeal and bacterial amoA genes, and archaeal amoA gene sequences are obtained from five different species of coral collected in Bocas del Toro, Panama. The 210 coral-associated archaeal amoA sequences recovered in the study are broadly distributed phylogenetically, with most only distantly related to previously reported sequences from coastal/estuarine sediments and oceanic water columns; A5HA62: fragment; multiple DNA samples drawn from nine coral species and four different reef locations are PCR screened for archaeal and bacterial amoA genes, and archaeal amoA gene sequences are obtained from five different species of coral collected in Bocas del Toro, Panama. The 210 coral-associated archaeal amoA sequences recovered in the study are broadly distributed phylogenetically, with most only distantly related to previously reported sequences from coastal/estuarine sediments and oceanic water columns; A5HA63: fragment; multiple DNA samples drawn from nine coral species and four different reef locations are PCR screened for archaeal and bacterial amoA genes, and archaeal amoA gene sequences are obtained from five different species of coral collected in Bocas del Toro, Panama. The 210 coral-associated archaeal amoA sequences recovered in the study are broadly distributed phylogenetically, with most only distantly related to previously reported sequences from coastal/estuarine sediments and oceanic water columns; A5HA64: fragment; multiple DNA samples drawn from nine coral species and four different reef locations are PCR screened for archaeal and bacterial amoA genes, and archaeal amoA gene sequences are obtained from five different species of coral collected in Bocas del Toro, Panama. The 210 coral-associated archaeal amoA sequences recovered in the study are broadly distributed phylogenetically, with most only distantly related to previously reported sequences from coastal/estuarine sediments and oceanic water columns; A5HA66: fragment; multiple DNA samples drawn from nine coral species and four different reef locations are PCR screened for archaeal and bacterial amoA genes, and archaeal amoA gene sequences are obtained from five different species of coral collected in Bocas del Toro, Panama. The 210 coral-associated archaeal amoA sequences recovered in the study are broadly distributed phylogenetically, with most only distantly related to previously reported sequences from coastal/estuarine sediments and oceanic water columns; A5HA67: fragment; multiple DNA samples drawn from nine coral species and four different reef locations are PCR screened for archaeal and bacterial amoA genes, and archaeal amoA gene sequences are obtained from five different species of coral collected in Bocas del Toro, Panama. The 210 coral-associated archaeal amoA sequences recovered in the study are broadly distributed phylogenetically, with most only distantly related to previously reported sequences from coastal/estuarine sediments and oceanic water columns; A5HA68: fragment; multiple DNA samples drawn from nine coral species and four different reef locations are PCR screened for archaeal and bacterial amoA genes, and archaeal amoA gene sequences are obtained from five different species of coral collected in Bocas del Toro, Panama. The 210 coral-associated archaeal amoA sequences recovered in the study are broadly distributed phylogenetically, with most only distantly related to previously reported sequences from coastal/estuarine sediments and oceanic water columns; A5HA69: fragment; multiple DNA samples drawn from nine coral species and four different reef locations are PCR screened for archaeal and bacterial amoA genes, and archaeal amoA gene sequences are obtained from five different species of coral collected in Bocas del Toro, Panama. The 210 coral-associated archaeal amoA sequences recovered in the study are broadly distributed phylogenetically, with most only distantly related to previously reported sequences from coastal/estuarine sediments and oceanic water columns; A5HA72: fragment; multiple DNA samples drawn from nine coral species and four different reef locations are PCR screened for archaeal and bacterial amoA genes, and archaeal amoA gene sequences are obtained from five different species of coral collected in Bocas del Toro, Panama. The 210 coral-associated archaeal amoA sequences recovered in the study are broadly distributed phylogenetically, with most only distantly related to previously reported sequences from coastal/estuarine sediments and oceanic water columns; A5HA74: fragment; multiple DNA samples drawn from nine coral species and four different reef locations are PCR screened for archaeal and bacterial amoA genes, and archaeal amoA gene sequences are obtained from five different species of coral collected in Bocas del Toro, Panama. The 210 coral-associated archaeal amoA sequences recovered in the study are broadly distributed phylogenetically, with most only distantly related to previously reported sequences from coastal/estuarine sediments and oceanic water columns; A5HA76: fragment; multiple DNA samples drawn from nine coral species and four different reef locations are PCR screened for archaeal and bacterial amoA genes, and archaeal amoA gene sequences are obtained from five different species of coral collected in Bocas del Toro, Panama. The 210 coral-associated archaeal amoA sequences recovered in the study are broadly distributed phylogenetically, with most only distantly related to previously reported sequences from coastal/estuarine sediments and oceanic water columns; A5HA77: fragment; multiple DNA samples drawn from nine coral species and four different reef locations are PCR screened for archaeal and bacterial amoA genes, and archaeal amoA gene sequences are obtained from five different species of coral collected in Bocas del Toro, Panama. The 210 coral-associated archaeal amoA sequences recovered in the study are broadly distributed phylogenetically, with most only distantly related to previously reported sequences from coastal/estuarine sediments and oceanic water columns; A5HA79: fragment; multiple DNA samples drawn from nine coral species and four different reef locations are PCR screened for archaeal and bacterial amoA genes, and archaeal amoA gene sequences are obtained from five different species of coral collected in Bocas del Toro, Panama. The 210 coral-associated archaeal amoA sequences recovered in the study are broadly distributed phylogenetically, with most only distantly related to previously reported sequences from coastal/estuarine sediments and oceanic water columns; A5HA82: fragment; multiple DNA samples drawn from nine coral species and four different reef locations are PCR screened for archaeal and bacterial amoA genes, and archaeal amoA gene sequences are obtained from five different species of coral collected in Bocas del Toro, Panama. The 210 coral-associated archaeal amoA sequences recovered in the study are broadly distributed phylogenetically, with most only distantly related to previously reported sequences from coastal/estuarine sediments and oceanic water columns; A5HA83: fragment; multiple DNA samples drawn from nine coral species and four different reef locations are PCR screened for archaeal and bacterial amoA genes, and archaeal amoA gene sequences are obtained from five different species of coral collected in Bocas del Toro, Panama. The 210 coral-associated archaeal amoA sequences recovered in the study are broadly distributed phylogenetically, with most only distantly related to previously reported sequences from coastal/estuarine sediments and oceanic water columns; A5HA86: fragment; multiple DNA samples drawn from nine coral species and four different reef locations are PCR screened for archaeal and bacterial amoA genes, and archaeal amoA gene sequences are obtained from five different species of coral collected in Bocas del Toro, Panama. The 210 coral-associated archaeal amoA sequences recovered in the study are broadly distributed phylogenetically, with most only distantly related to previously reported sequences from coastal/estuarine sediments and oceanic water columns; A5HA88: fragment; multiple DNA samples drawn from nine coral species and four different reef locations are PCR screened for archaeal and bacterial amoA genes, and archaeal amoA gene sequences are obtained from five different species of coral collected in Bocas del Toro, Panama. The 210 coral-associated archaeal amoA sequences recovered in the study are broadly distributed phylogenetically, with most only distantly related to previously reported sequences from coastal/estuarine sediments and oceanic water columns; A5HA89: fragment; multiple DNA samples drawn from nine coral species and four different reef locations are PCR screened for archaeal and bacterial amoA genes, and archaeal amoA gene sequences are obtained from five different species of coral collected in Bocas del Toro, Panama. The 210 coral-associated archaeal amoA sequences recovered in the study are broadly distributed phylogenetically, with most only distantly related to previously reported sequences from coastal/estuarine sediments and oceanic water columns; A5HA92: fragment; multiple DNA samples drawn from nine coral species and four different reef locations are PCR screened for archaeal and bacterial amoA genes, and archaeal amoA gene sequences are obtained from five different species of coral collected in Bocas del Toro, Panama. The 210 coral-associated archaeal amoA sequences recovered in the study are broadly distributed phylogenetically, with most only distantly related to previously reported sequences from coastal/estuarine sediments and oceanic water columns; A5HA94: fragment; multiple DNA samples drawn from nine coral species and four different reef locations are PCR screened for archaeal and bacterial amoA genes, and archaeal amoA gene sequences are obtained from five different species of coral collected in Bocas del Toro, Panama. The 210 coral-associated archaeal amoA sequences recovered in the study are broadly distributed phylogenetically, with most only distantly related to previously reported sequences from coastal/estuarine sediments and oceanic water columns; A5HA95: fragment; multiple DNA samples drawn from nine coral species and four different reef locations are PCR screened for archaeal and bacterial amoA genes, and archaeal amoA gene sequences are obtained from five different species of coral collected in Bocas del Toro, Panama. The 210 coral-associated archaeal amoA sequences recovered in the study are broadly distributed phylogenetically, with most only distantly related to previously reported sequences from coastal/estuarine sediments and oceanic water columns; A5HA97: fragment; multiple DNA samples drawn from nine coral species and four different reef locations are PCR screened for archaeal and bacterial amoA genes, and archaeal amoA gene sequences are obtained from five different species of coral collected in Bocas del Toro, Panama. The 210 coral-associated archaeal amoA sequences recovered in the study are broadly distributed phylogenetically, with most only distantly related to previously reported sequences from coastal/estuarine sediments and oceanic water columns; A5HA98: fragment; multiple DNA samples drawn from nine coral species and four different reef locations are PCR screened for archaeal and bacterial amoA genes, and archaeal amoA gene sequences are obtained from five different species of coral collected in Bocas del Toro, Panama. The 210 coral-associated archaeal amoA sequences recovered in the study are broadly distributed phylogenetically, with most only distantly related to previously reported sequences from coastal/estuarine sediments and oceanic water columns; A5HAA0: fragment; multiple DNA samples drawn from nine coral species and four different reef locations are PCR screened for archaeal and bacterial amoA genes, and archaeal amoA gene sequences are obtained from five different species of coral collected in Bocas del Toro, Panama. The 210 coral-associated archaeal amoA sequences recovered in the study are broadly distributed phylogenetically, with most only distantly related to previously reported sequences from coastal/estuarine sediments and oceanic water columns; A5HAA1: fragment; multiple DNA samples drawn from nine coral species and four different reef locations are PCR screened for archaeal and bacterial amoA genes, and archaeal amoA gene sequences are obtained from five different species of coral collected in Bocas del Toro, Panama. The 210 coral-associated archaeal amoA sequences recovered in the study are broadly distributed phylogenetically, with most only distantly related to previously reported sequences from coastal/estuarine sediments and oceanic water columns; A5HAA4: fragment; multiple DNA samples drawn from nine coral species and four different reef locations are PCR screened for archaeal and bacterial amoA genes, and archaeal amoA gene sequences are obtained from five different species of coral collected in Bocas del Toro, Panama. The 210 coral-associated archaeal amoA sequences recovered in the study are broadly distributed phylogenetically, with most only distantly related to previously reported sequences from coastal/estuarine sediments and oceanic water columns; A5HAA5: fragment; multiple DNA samples drawn from nine coral species and four different reef locations are PCR screened for archaeal and bacterial amoA genes, and archaeal amoA gene sequences are obtained from five different species of coral collected in Bocas del Toro, Panama. The 210 coral-associated archaeal amoA sequences recovered in the study are broadly distributed phylogenetically, with most only distantly related to previously reported sequences from coastal/estuarine sediments and oceanic water columns; A5HAA6: fragment; multiple DNA samples drawn from nine coral species and four different reef locations are PCR screened for archaeal and bacterial amoA genes, and archaeal amoA gene sequences are obtained from five different species of coral collected in Bocas del Toro, Panama. The 210 coral-associated archaeal amoA sequences recovered in the study are broadly distributed phylogenetically, with most only distantly related to previously reported sequences from coastal/estuarine sediments and oceanic water columns; A5HAA7: fragment; multiple DNA samples drawn from nine coral species and four different reef locations are PCR screened for archaeal and bacterial amoA genes, and archaeal amoA gene sequences are obtained from five different species of coral collected in Bocas del Toro, Panama. The 210 coral-associated archaeal amoA sequences recovered in the study are broadly distributed phylogenetically, with most only distantly related to previously reported sequences from coastal/estuarine sediments and oceanic water columns; A5HAA9: fragment; multiple DNA samples drawn from nine coral species and four different reef locations are PCR screened for archaeal and bacterial amoA genes, and archaeal amoA gene sequences are obtained from five different species of coral collected in Bocas del Toro, Panama. The 210 coral-associated archaeal amoA sequences recovered in the study are broadly distributed phylogenetically, with most only distantly related to previously reported sequences from coastal/estuarine sediments and oceanic water columns; A5HAB0: fragment; multiple DNA samples drawn from nine coral species and four different reef locations are PCR screened for archaeal and bacterial amoA genes, and archaeal amoA gene sequences are obtained from five different species of coral collected in Bocas del Toro, Panama. The 210 coral-associated archaeal amoA sequences recovered in the study are broadly distributed phylogenetically, with most only distantly related to previously reported sequences from coastal/estuarine sediments and oceanic water columns; A5HAB1: fragment; multiple DNA samples drawn from nine coral species and four different reef locations are PCR screened for archaeal and bacterial amoA genes, and archaeal amoA gene sequences are obtained from five different species of coral collected in Bocas del Toro, Panama. The 210 coral-associated archaeal amoA sequences recovered in the study are broadly distributed phylogenetically, with most only distantly related to previously reported sequences from coastal/estuarine sediments and oceanic water columns; A5HAB3: fragment; multiple DNA samples drawn from nine coral species and four different reef locations are PCR screened for archaeal and bacterial amoA genes, and archaeal amoA gene sequences are obtained from five different species of coral collected in Bocas del Toro, Panama. The 210 coral-associated archaeal amoA sequences recovered in the study are broadly distributed phylogenetically, with most only distantly related to previously reported sequences from coastal/estuarine sediments and oceanic water columns; A5HAB4: fragment; multiple DNA samples drawn from nine coral species and four different reef locations are PCR screened for archaeal and bacterial amoA genes, and archaeal amoA gene sequences are obtained from five different species of coral collected in Bocas del Toro, Panama. The 210 coral-associated archaeal amoA sequences recovered in the study are broadly distributed phylogenetically, with most only distantly related to previously reported sequences from coastal/estuarine sediments and oceanic water columns; A5HAB6: fragment; multiple DNA samples drawn from nine coral species and four different reef locations are PCR screened for archaeal and bacterial amoA genes, and archaeal amoA gene sequences are obtained from five different species of coral collected in Bocas del Toro, Panama. The 210 coral-associated archaeal amoA sequences recovered in the study are broadly distributed phylogenetically, with most only distantly related to previously reported sequences from coastal/estuarine sediments and oceanic water columns; A5HAB7: fragment; multiple DNA samples drawn from nine coral species and four different reef locations are PCR screened for archaeal and bacterial amoA genes, and archaeal amoA gene sequences are obtained from five different species of coral collected in Bocas del Toro, Panama. The 210 coral-associated archaeal amoA sequences recovered in the study are broadly distributed phylogenetically, with most only distantly related to previously reported sequences from coastal/estuarine sediments and oceanic water columns; A5HAB8: fragment; multiple DNA samples drawn from nine coral species and four different reef locations are PCR screened for archaeal and bacterial amoA genes, and archaeal amoA gene sequences are obtained from five different species of coral collected in Bocas del Toro, Panama. The 210 coral-associated archaeal amoA sequences recovered in the study are broadly distributed phylogenetically, with most only distantly related to previously reported sequences from coastal/estuarine sediments and oceanic water columns; A5HAB9: fragment; multiple DNA samples drawn from nine coral species and four different reef locations are PCR screened for archaeal and bacterial amoA genes, and archaeal amoA gene sequences are obtained from five different species of coral collected in Bocas del Toro, Panama. The 210 coral-associated archaeal amoA sequences recovered in the study are broadly distributed phylogenetically, with most only distantly related to previously reported sequences from coastal/estuarine sediments and oceanic water columns; A5HAC0: fragment; multiple DNA samples drawn from nine coral species and four different reef locations are PCR screened for archaeal and bacterial amoA genes, and archaeal amoA gene sequences are obtained from five different species of coral collected in Bocas del Toro, Panama. The 210 coral-associated archaeal amoA sequences recovered in the study are broadly distributed phylogenetically, with most only distantly related to previously reported sequences from coastal/estuarine sediments and oceanic water columns; A5HAC8: fragment; multiple DNA samples drawn from nine coral species and four different reef locations are PCR screened for archaeal and bacterial amoA genes, and archaeal amoA gene sequences are obtained from five different species of coral collected in Bocas del Toro, Panama. The 210 coral-associated archaeal amoA sequences recovered in the study are broadly distributed phylogenetically, with most only distantly related to previously reported sequences from coastal/estuarine sediments and oceanic water columns; A5HAC9: fragment; multiple DNA samples drawn from nine coral species and four different reef locations are PCR screened for archaeal and bacterial amoA genes, and archaeal amoA gene sequences are obtained from five different species of coral collected in Bocas del Toro, Panama. The 210 coral-associated archaeal amoA sequences recovered in the study are broadly distributed phylogenetically, with most only distantly related to previously reported sequences from coastal/estuarine sediments and oceanic water columns; A5HAD1: fragment; multiple DNA samples drawn from nine coral species and four different reef locations are PCR screened for archaeal and bacterial amoA genes, and archaeal amoA gene sequences are obtained from five different species of coral collected in Bocas del Toro, Panama. The 210 coral-associated archaeal amoA sequences recovered in the study are broadly distributed phylogenetically, with most only distantly related to previously reported sequences from coastal/estuarine sediments and oceanic water columns; A5HAD9: fragment; multiple DNA samples drawn from nine coral species and four different reef locations are PCR screened for archaeal and bacterial amoA genes, and archaeal amoA gene sequences are obtained from five different species of coral collected in Bocas del Toro, Panama. The 210 coral-associated archaeal amoA sequences recovered in the study are broadly distributed phylogenetically, with most only distantly related to previously reported sequences from coastal/estuarine sediments and oceanic water columns; A5HAE2: fragment; multiple DNA samples drawn from nine coral species and four different reef locations are PCR screened for archaeal and bacterial amoA genes, and archaeal amoA gene sequences are obtained from five different species of coral collected in Bocas del Toro, Panama. The 210 coral-associated archaeal amoA sequences recovered in the study are broadly distributed phylogenetically, with most only distantly related to previously reported sequences from coastal/estuarine sediments and oceanic water columns; A5HAE3: fragment; multiple DNA samples drawn from nine coral species and four different reef locations are PCR screened for archaeal and bacterial amoA genes, and archaeal amoA gene sequences are obtained from five different species of coral collected in Bocas del Toro, Panama. The 210 coral-associated archaeal amoA sequences recovered in the study are broadly distributed phylogenetically, with most only distantly related to previously reported sequences from coastal/estuarine sediments and oceanic water columns; A5HAE5: fragment; multiple DNA samples drawn from nine coral species and four different reef locations are PCR screened for archaeal and bacterial amoA genes, and archaeal amoA gene sequences are obtained from five different species of coral collected in Bocas del Toro, Panama. The 210 coral-associated archaeal amoA sequences recovered in the study are broadly distributed phylogenetically, with most only distantly related to previously reported sequences from coastal/estuarine sediments and oceanic water columns; A5HAE6: fragment; multiple DNA samples drawn from nine coral species and four different reef locations are PCR screened for archaeal and bacterial amoA genes, and archaeal amoA gene sequences are obtained from five different species of coral collected in Bocas del Toro, Panama. The 210 coral-associated archaeal amoA sequences recovered in the study are broadly distributed phylogenetically, with most only distantly related to previously reported sequences from coastal/estuarine sediments and oceanic water columns; A5HAE7: fragment; multiple DNA samples drawn from nine coral species and four different reef locations are PCR screened for archaeal and bacterial amoA genes, and archaeal amoA gene sequences are obtained from five different species of coral collected in Bocas del Toro, Panama. The 210 coral-associated archaeal amoA sequences recovered in the study are broadly distributed phylogenetically, with most only distantly related to previously reported sequences from coastal/estuarine sediments and oceanic water columns; A5HAE8: fragment; multiple DNA samples drawn from nine coral species and four different reef locations are PCR screened for archaeal and bacterial amoA genes, and archaeal amoA gene sequences are obtained from five different species of coral collected in Bocas del Toro, Panama. The 210 coral-associated archaeal amoA sequences recovered in the study are broadly distributed phylogenetically, with most only distantly related to previously reported sequences from coastal/estuarine sediments and oceanic water columns; A5HAF0: fragment; multiple DNA samples drawn from nine coral species and four different reef locations are PCR screened for archaeal and bacterial amoA genes, and archaeal amoA gene sequences are obtained from five different species of coral collected in Bocas del Toro, Panama. The 210 coral-associated archaeal amoA sequences recovered in the study are broadly distributed phylogenetically, with most only distantly related to previously reported sequences from coastal/estuarine sediments and oceanic water columns; A5HAF1: fragment; multiple DNA samples drawn from nine coral species and four different reef locations are PCR screened for archaeal and bacterial amoA genes, and archaeal amoA gene sequences are obtained from five different species of coral collected in Bocas del Toro, Panama. The 210 coral-associated archaeal amoA sequences recovered in the study are broadly distributed phylogenetically, with most only distantly related to previously reported sequences from coastal/estuarine sediments and oceanic water columns; A5HAF2: fragment; multiple DNA samples drawn from nine coral species and four different reef locations are PCR screened for archaeal and bacterial amoA genes, and archaeal amoA gene sequences are obtained from five different species of coral collected in Bocas del Toro, Panama. The 210 coral-associated archaeal amoA sequences recovered in the study are broadly distributed phylogenetically, with most only distantly related to previously reported sequences from coastal/estuarine sediments and oceanic water columns; A5HAF3: fragment; multiple DNA samples drawn from nine coral species and four different reef locations are PCR screened for archaeal and bacterial amoA genes, and archaeal amoA gene sequences are obtained from five different species of coral collected in Bocas del Toro, Panama. The 210 coral-associated archaeal amoA sequences recovered in the study are broadly distributed phylogenetically, with most only distantly related to previously reported sequences from coastal/estuarine sediments and oceanic water columns; A5HAF6: fragment; multiple DNA samples drawn from nine coral species and four different reef locations are PCR screened for archaeal and bacterial amoA genes, and archaeal amoA gene sequences are obtained from five different species of coral collected in Bocas del Toro, Panama. The 210 coral-associated archaeal amoA sequences recovered in the study are broadly distributed phylogenetically, with most only distantly related to previously reported sequences from coastal/estuarine sediments and oceanic water columns; A5HAF7: fragment; multiple DNA samples drawn from nine coral species and four different reef locations are PCR screened for archaeal and bacterial amoA genes, and archaeal amoA gene sequences are obtained from five different species of coral collected in Bocas del Toro, Panama. The 210 coral-associated archaeal amoA sequences recovered in the study are broadly distributed phylogenetically, with most only distantly related to previously reported sequences from coastal/estuarine sediments and oceanic water columns; A5HAF8: fragment; multiple DNA samples drawn from nine coral species and four different reef locations are PCR screened for archaeal and bacterial amoA genes, and archaeal amoA gene sequences are obtained from five different species of coral collected in Bocas del Toro, Panama. The 210 coral-associated archaeal amoA sequences recovered in the study are broadly distributed phylogenetically, with most only distantly related to previously reported sequences from coastal/estuarine sediments and oceanic water columns; A5HAG1: fragment; multiple DNA samples drawn from nine coral species and four different reef locations are PCR screened for archaeal and bacterial amoA genes, and archaeal amoA gene sequences are obtained from five different species of coral collected in Bocas del Toro, Panama. The 210 coral-associated archaeal amoA sequences recovered in the study are broadly distributed phylogenetically, with most only distantly related to previously reported sequences from coastal/estuarine sediments and oceanic water columns; A5HAG2: fragment; multiple DNA samples drawn from nine coral species and four different reef locations are PCR screened for archaeal and bacterial amoA genes, and archaeal amoA gene sequences are obtained from five different species of coral collected in Bocas del Toro, Panama. The 210 coral-associated archaeal amoA sequences recovered in the study are broadly distributed phylogenetically, with most only distantly related to previously reported sequences from coastal/estuarine sediments and oceanic water columns; A5HAG3: fragment; multiple DNA samples drawn from nine coral species and four different reef locations are PCR screened for archaeal and bacterial amoA genes, and archaeal amoA gene sequences are obtained from five different species of coral collected in Bocas del Toro, Panama. The 210 coral-associated archaeal amoA sequences recovered in the study are broadly distributed phylogenetically, with most only distantly related to previously reported sequences from coastal/estuarine sediments and oceanic water columns; A5HAG4: fragment; multiple DNA samples drawn from nine coral species and four different reef locations are PCR screened for archaeal and bacterial amoA genes, and archaeal amoA gene sequences are obtained from five different species of coral collected in Bocas del Toro, Panama. The 210 coral-associated archaeal amoA sequences recovered in the study are broadly distributed phylogenetically, with most only distantly related to previously reported sequences from coastal/estuarine sediments and oceanic water columns; A5HAG8: fragment; multiple DNA samples drawn from nine coral species and four different reef locations are PCR screened for archaeal and bacterial amoA genes, and archaeal amoA gene sequences are obtained from five different species of coral collected in Bocas del Toro, Panama. The 210 coral-associated archaeal amoA sequences recovered in the study are broadly distributed phylogenetically, with most only distantly related to previously reported sequences from coastal/estuarine sediments and oceanic water columns; A5HAH1: fragment; multiple DNA samples drawn from nine coral species and four different reef locations are PCR screened for archaeal and bacterial amoA genes, and archaeal amoA gene sequences are obtained from five different species of coral collected in Bocas del Toro, Panama. The 210 coral-associated archaeal amoA sequences recovered in the study are broadly distributed phylogenetically, with most only distantly related to previously reported sequences from coastal/estuarine sediments and oceanic water columns; A5HAH4: fragment; multiple DNA samples drawn from nine coral species and four different reef locations are PCR screened for archaeal and bacterial amoA genes, and archaeal amoA gene sequences are obtained from five different species of coral collected in Bocas del Toro, Panama. The 210 coral-associated archaeal amoA sequences recovered in the study are broadly distributed phylogenetically, with most only distantly related to previously reported sequences from coastal/estuarine sediments and oceanic water columns; A5HAH5: fragment; multiple DNA samples drawn from nine coral species and four different reef locations are PCR screened for archaeal and bacterial amoA genes, and archaeal amoA gene sequences are obtained from five different species of coral collected in Bocas del Toro, Panama. The 210 coral-associated archaeal amoA sequences recovered in the study are broadly distributed phylogenetically, with most only distantly related to previously reported sequences from coastal/estuarine sediments and oceanic water columns; A5HAH7: fragment; multiple DNA samples drawn from nine coral species and four different reef locations are PCR screened for archaeal and bacterial amoA genes, and archaeal amoA gene sequences are obtained from five different species of coral collected in Bocas del Toro, Panama. The 210 coral-associated archaeal amoA sequences recovered in the study are broadly distributed phylogenetically, with most only distantly related to previously reported sequences from coastal/estuarine sediments and oceanic water columns; A5HAH9: fragment; multiple DNA samples drawn from nine coral species and four different reef locations are PCR screened for archaeal and bacterial amoA genes, and archaeal amoA gene sequences are obtained from five different species of coral collected in Bocas del Toro, Panama. The 210 coral-associated archaeal amoA sequences recovered in the study are broadly distributed phylogenetically, with most only distantly related to previously reported sequences from coastal/estuarine sediments and oceanic water columns; A5HAI2: fragment; multiple DNA samples drawn from nine coral species and four different reef locations are PCR screened for archaeal and bacterial amoA genes, and archaeal amoA gene sequences are obtained from five different species of coral collected in Bocas del Toro, Panama. The 210 coral-associated archaeal amoA sequences recovered in the study are broadly distributed phylogenetically, with most only distantly related to previously reported sequences from coastal/estuarine sediments and oceanic water columns; A5HAI3: fragment; multiple DNA samples drawn from nine coral species and four different reef locations are PCR screened for archaeal and bacterial amoA genes, and archaeal amoA gene sequences are obtained from five different species of coral collected in Bocas del Toro, Panama. The 210 coral-associated archaeal amoA sequences recovered in the study are broadly distributed phylogenetically, with most only distantly related to previously reported sequences from coastal/estuarine sediments and oceanic water columns; A5HAI4: fragment; multiple DNA samples drawn from nine coral species and four different reef locations are PCR screened for archaeal and bacterial amoA genes, and archaeal amoA gene sequences are obtained from five different species of coral collected in Bocas del Toro, Panama. The 210 coral-associated archaeal amoA sequences recovered in the study are broadly distributed phylogenetically, with most only distantly related to previously reported sequences from coastal/estuarine sediments and oceanic water columns; A5HAI7: fragment; multiple DNA samples drawn from nine coral species and four different reef locations are PCR screened for archaeal and bacterial amoA genes, and archaeal amoA gene sequences are obtained from five different species of coral collected in Bocas del Toro, Panama. The 210 coral-associated archaeal amoA sequences recovered in the study are broadly distributed phylogenetically, with most only distantly related to previously reported sequences from coastal/estuarine sediments and oceanic water columns; A5HAI8: fragment; multiple DNA samples drawn from nine coral species and four different reef locations are PCR screened for archaeal and bacterial amoA genes, and archaeal amoA gene sequences are obtained from five different species of coral collected in Bocas del Toro, Panama. The 210 coral-associated archaeal amoA sequences recovered in the study are broadly distributed phylogenetically, with most only distantly related to previously reported sequences from coastal/estuarine sediments and oceanic water columns; A5HAI9: fragment; multiple DNA samples drawn from nine coral species and four different reef locations are PCR screened for archaeal and bacterial amoA genes, and archaeal amoA gene sequences are obtained from five different species of coral collected in Bocas del Toro, Panama. The 210 coral-associated archaeal amoA sequences recovered in the study are broadly distributed phylogenetically, with most only distantly related to previously reported sequences from coastal/estuarine sediments and oceanic water columns; A5HAJ2: fragment; multiple DNA samples drawn from nine coral species and four different reef locations are PCR screened for archaeal and bacterial amoA genes, and archaeal amoA gene sequences are obtained from five different species of coral collected in Bocas del Toro, Panama. The 210 coral-associated archaeal amoA sequences recovered in the study are broadly distributed phylogenetically, with most only distantly related to previously reported sequences from coastal/estuarine sediments and oceanic water columns; A5HAJ3: fragment; multiple DNA samples drawn from nine coral species and four different reef locations are PCR screened for archaeal and bacterial amoA genes, and archaeal amoA gene sequences are obtained from five different species of coral collected in Bocas del Toro, Panama. The 210 coral-associated archaeal amoA sequences recovered in the study are broadly distributed phylogenetically, with most only distantly related to previously reported sequences from coastal/estuarine sediments and oceanic water columns; A5HAJ5: fragment; multiple DNA samples drawn from nine coral species and four different reef locations are PCR screened for archaeal and bacterial amoA genes, and archaeal amoA gene sequences are obtained from five different species of coral collected in Bocas del Toro, Panama. The 210 coral-associated archaeal amoA sequences recovered in the study are broadly distributed phylogenetically, with most only distantly related to previously reported sequences from coastal/estuarine sediments and oceanic water columns); uncultured crenarchaeote [Beman 2007]

References:
[Beman 2007] Beman, J.M.; Roberts, K.J.; Wegley, L.; Rohwer, F.; Francis, C.A. Distribution and diversity of archaeal ammonia monooxygenase genes associated with corals (2007), Appl. Environ. Microbiol., 73, 5642-5647.